Ligand: IL1RAPL1
Organism: Homo sapiens
Protein name: Interleukin-1 receptor accessory protein-like 1

Receptors in cell-cell communication lists:
- PTPRD (Receptor-type tyrosine-protein phosphatase delta): listed by ConnectomeDB2025, LIANA consensus, connectomeDB2020; plasma membrane ligand; inferred from the human pair; PMID 23345436, 21926414
- PTPRS (Receptor-type tyrosine-protein phosphatase S): listed by ICELLNET v2, LIANA consensus, connectomeDB2020; Cell adhesion; plasma membrane ligand; PMID 32822567, 23345436
- PTPRF (Receptor-type tyrosine-protein phosphatase F): listed by LIANA consensus, connectomeDB2020; plasma membrane ligand; PMID 23345436
- CNTN5 (Contactin-5): listed by Cellinker (via LIANA)
- MILR1 (Allergin-1): listed by Cellinker (via LIANA)
- PILRB (Paired immunoglobulin-like type 2 receptor beta): listed by Cellinker (via LIANA)
- SIGLEC12 (Sialic acid-binding Ig-like lectin 12): listed by Cellinker (via LIANA)